IL16
Organism: Homo sapiens
Protein name: Pro-interleukin-16

Receptors in cell-cell communication lists:
1. CD4 (T-cell surface glycoprotein CD4): listed by Baccin 2019 (via LIANA), CellChatDB (via LIANA), CellChatDB v2, CellTalkDB, Cellinker (via LIANA), ConnectomeDB2025, EMBRACE (via LIANA), ICELLNET (via LIANA), ICELLNET v2, Kirouac 2010 (via LIANA), LIANA consensus, LRdb, NicheNet v1, NicheNet v2, OmniPath ligrecextra, Pavlicev 2017, Qiao 2014, Ramilowski 2015, connectomeDB2020, iTALK; IL16 signalling; secreted signaling; KEGG: hsa04060; Cytokine; secreted ligand; literature supported; stimulation; cytokine; PMID 10438516, 7615501, 1851800, 7910967, 10479680, 16189514
2. GRIN2D (Glutamate receptor ionotropic, NMDA 2D): listed by Baccin 2019 (via LIANA), CellPhoneDB (via LIANA), CellTalkDB, Cellinker (via LIANA), EMBRACE (via LIANA), LIANA consensus, LRdb, NicheNet v1, NicheNet v2, OmniPath ligrecextra, Qiao 2014, Ramilowski 2015, connectomeDB2020, iTALK; secreted ligand; literature supported; predicted; cytokine; PMID 26198319, 32196115, 32103204, 10479680
3. GRIN2C (Glutamate receptor ionotropic, NMDA 2C): listed by Baccin 2019 (via LIANA), CellPhoneDB (via LIANA), CellTalkDB, Cellinker (via LIANA), EMBRACE (via LIANA), LIANA consensus, LRdb, NicheNet v1, NicheNet v2, OmniPath ligrecextra, Qiao 2014, Ramilowski 2015, iTALK; literature supported; predicted; cytokine; PMID 26198319, 32196115, 32103204, 10479680
4. KCNJ10 (ATP-sensitive inward rectifier potassium channel 10): listed by Baccin 2019 (via LIANA), CellTalkDB, Cellinker (via LIANA), EMBRACE (via LIANA), LIANA consensus, LRdb, NicheNet v1, NicheNet v2, OmniPath ligrecextra, Ramilowski 2015, connectomeDB2020, iTALK; secreted ligand; literature supported; predicted; cytokine; PMID 32196115, 10479680, 16189514
5. KCNJ15 (ATP-sensitive inward rectifier potassium channel 15): listed by Baccin 2019 (via LIANA), CellTalkDB, Cellinker (via LIANA), EMBRACE (via LIANA), LIANA consensus, LRdb, NicheNet v1, NicheNet v2, OmniPath ligrecextra, Ramilowski 2015, connectomeDB2020, iTALK; secreted ligand; literature supported; predicted; cytokine; PMID 26198319, 32196115, 10479680, 16189514
6. KCNA3 (Potassium voltage-gated channel subfamily A member 3): listed by Baccin 2019 (via LIANA), CellTalkDB, Cellinker (via LIANA), EMBRACE (via LIANA), LIANA consensus, LRdb, NicheNet v2, OmniPath ligrecextra, Ramilowski 2015, iTALK; literature supported; cytokine; PMID 26198319, 32196115, 10479680
7. KCND1 (A-type voltage-gated potassium channel KCND1): listed by Baccin 2019 (via LIANA), CellTalkDB, Cellinker (via LIANA), EMBRACE (via LIANA), LIANA consensus, LRdb, NicheNet v2, OmniPath ligrecextra, Ramilowski 2015, iTALK; literature supported; cytokine; PMID 26198319, 32196115, 10479680
8. KCND2 (A-type voltage-gated potassium channel KCND2): listed by Baccin 2019 (via LIANA), CellTalkDB, Cellinker (via LIANA), EMBRACE (via LIANA), LIANA consensus, LRdb, NicheNet v2, OmniPath ligrecextra, Ramilowski 2015, iTALK; literature supported; cytokine; PMID 26198319, 32196115, 10479680
9. KCNJ4 (Inward rectifier potassium channel 4): listed by Baccin 2019 (via LIANA), CellTalkDB, Cellinker (via LIANA), LIANA consensus, LRdb, NicheNet v1, NicheNet v2, OmniPath ligrecextra, Ramilowski 2015, iTALK; literature supported; predicted; cytokine; PMID 10479680
10. CCR5 (C-C chemokine receptor type 5): listed by CellTalkDB, LIANA consensus, LRdb, OmniPath ligrecextra, Ramilowski 2015, iTALK; putative; cytokine; PMID 32196115
11. GRIN2A (Glutamate receptor ionotropic, NMDA 2A): listed by CellPhoneDB (via LIANA), CellTalkDB, LIANA consensus, NicheNet v1, NicheNet v2, Qiao 2014; predicted; PMID 32103204
12. GRIN2B (Glutamate receptor ionotropic, NMDA 2B): listed by CellPhoneDB (via LIANA), CellTalkDB, LIANA consensus, NicheNet v1, NicheNet v2, Qiao 2014; predicted; PMID 32103204
13. CD9 (CD9 antigen): listed by ConnectomeDB2025, ICELLNET (via LIANA), ICELLNET v2, LIANA consensus, NicheNet v2; Cytokine; PMID 29884309, 16144798
14. EFEMP2 (EGF-containing fibulin-like extracellular matrix protein 2): listed by Qiao 2014
15. FCGR1A (High affinity immunoglobulin gamma Fc receptor I): listed by NicheNet v1; predicted
16. KCNJ1 (ATP-sensitive inward rectifier potassium channel 1): listed by NicheNet v1; predicted
17. KCNJ2 (Inward rectifier potassium channel 2): listed by NicheNet v1; predicted